Relations of Homo sapiens H3C11 in PhosphoSitePlus, through Pathway Commons

H3C11 has its phosphorylation controlled by AKT1 [PMID 19363025, 20860994, 22158034, 23186163, 24719451, 25553095 and 3 more]; AKT2 [PMID 6281254, 10856237, 10911985, 10949293, 11314006, 11441012 and 188 more]; AURKA [PMID 6281254, 10856237, 10911985, 10949293, 11314006, 11784863 and 165 more]; AURKB [PMID 6281254, 10856237, 10911985, 10949293, 11314006, 11441012 and 191 more]; AURKC [PMID 6281254, 10856237, 10911985, 10949293, 11314006, 11784863 and 165 more]; CDK8 [PMID 6281254, 10856237, 10911985, 10949293, 11314006, 11784863 and 165 more]; CHEK1 [PMID 18066052, 18243098, 19407812, 20860994, 20948546, 21357687 and 11 more]; CHUK [PMID 6281254, 10856237, 10911985, 10949293, 11314006, 11784863 and 165 more]; HASPIN [PMID 15681610, 15846065, 17084365, 17644761, 17938195, 18617507 and 14 more]; IGF1R [PMID 19783980, 21156283, 21253578, 23312004, 25553095, 26175159 and 3 more]; JAK1 [PMID 19783980, 21156283, 21253578, 23312004, 25553095, 26175159 and 3 more]; JAK2 [PMID 19783980, 21156283, 21253578, 23312004, 25553095, 26175159 and 3 more]; MAP3K20 [PMID 11441012, 12082625, 12686604, 15010460, 15681610, 15684425 and 37 more]; PAK1 [PMID 6281254, 10856237, 10911985, 10949293, 11314006, 11784863 and 165 more]; PBK [PMID 6281254, 10856237, 10911985, 10949293, 11314006, 11784863 and 165 more]; PIM1 [PMID 6281254, 10856237, 10911985, 10949293, 11314006, 11784863 and 165 more]; PKM [PMID 18066052, 18243098, 19407812, 20860994, 20948546, 21357687 and 11 more]; PKN1 [PMID 18066052, 18243098, 19407812, 20860994, 20948546, 21357687 and 11 more]; PRKCA [PMID 20190764, 20228790, 25482560, 25553095, 28784805]; PRKCB [PMID 20190764, 20228790, 25482560, 25553095, 28784805]; PRKCD [PMID 19363025, 20860994, 22158034, 23186163, 24719451, 25553095 and 3 more]; PRKCQ [PMID 6281254, 10856237, 10911985, 10949293, 11314006, 11784863 and 165 more]; ROCK1 [PMID 6281254, 10856237, 10911985, 10949293, 11314006, 11441012 and 183 more]; RPS6KA3 [PMID 6281254, 10856237, 10911985, 10949293, 11314006, 11784863 and 165 more]; RPS6KA4 [PMID 11441012, 12082625, 12686604, 15010460, 15681610, 15684425 and 37 more].
H3C11 has its phosphorylation controlled by RPS6KA5 [PMID 6281254, 10856237, 10911985, 10949293, 11314006, 11441012 and 183 more]; TGM2 [PMID 6281254, 10856237, 10911985, 10949293, 11314006, 11441012 and 183 more]; TLK1 [PMID 6281254, 10856237, 10911985, 10949293, 11314006, 11784863 and 165 more]; TRPM6 [PMID 15681610, 15846065, 17084365, 17644761, 17938195, 18617507 and 16 more]; VRK1 [PMID 6281254, 10856237, 10911985, 10949293, 11314006, 11784863 and 173 more].
H3C11 has its state changed by PKN1 [PMID 16079795, 16603238, 18066052, 18243098, 19407812, 20860994 and 13 more].